Senescent CD4+CD28− T Lymphocytes as a Potential Driver of Th17/Treg Imbalance and Alveolar Bone Resorption during Periodontitis
Senescent CD4+CD28− T Lymphocytes as a Potential Driver of Th17/Treg Imbalance and Alveolar Bone Resorption during Periodontitis. Luis González-Osuna, et al. Int J Mol Sci. 2022 Mar;23(5):2543. PMC8910032, F6

Activation of p38 MAPK in senescent CD4+CD28− T lymphocytes and its potential to drive a Th17-type SASP. Activation of p38 mitogen-activated protein kinase (p38 MAPK) in non-senescent CD4+ T lymphocytes can respond to two signaling pathways: classical and alternative. The classical signaling pathway can be activated by cytokines or by engagement of the T cell receptor (TCR) and the costimulatory molecule CD28 and depends on an upstream kinase cascade that relies on mitogen-activated protein kinase kinase (MAPKK) activation. In contrast, the alternative signaling pathway is activated by TCR engagement and depends on zeta chain-associated protein kinase 70 (ZAP70). However, senescent CD4+CD28− T lymphocytes lack MAPKK and ZAP70 but show constitutive p38 activation, which responds to an intracellular sensory mechanism in response to DNA damage and is dependent on the AMP-activated protein kinase (AMPK)-Tab1 and sestrin-MAPK activation complex (sMAC). It has been observed that p38 MAPK is able to inhibit autophagy and lead to the accumulation of dysfunctional mitochondria, with the consequent increase of reactive oxygen species (ROS). In CD4+ T lymphocytes of elderly individuals, it has been shown that this process leads to the activation of the signal transducer and activator of transcription (STAT)-3, responsible for the production of a Th17 profile of cytokines.

Candidate Homo sapiens genes, from OCR of the figure and alias matching: ZAP70, CD28, CD4, TAB1, STAT3
